# (S)-3,5-dihydroxyphenylglycine transaminase
EC 2.6.1.103
Class: Transferases > Transferring nitrogenous groups > Transaminases
Systematic name: (S)-3,5-dihydroxyphenylglycine:2-oxoglutarate aminotransferase
Also called: HpgT

Reaction:
(S)-3,5-dihydroxyphenylglycine + 2-oxoglutarate = 2-(3,5-dihydroxyphenyl)-2-oxoacetate + L-glutamate

Reactions in KEGG:
4-Hydroxyphenylglyoxylate + L-Tyrosine <=> L-4-Hydroxyphenylglycine + 3-(4-Hydroxyphenyl)pyruvate (R06626)
3,5-Dihydroxy-phenylglycine + 2-Oxoglutarate <=> 3,5-Dihydroxyphenylglyoxylate + L-Glutamate (R06634)

Substrates:
(S)-3,5-dihydroxyphenylglycine; 2-oxoglutarate

Products:
2-(3,5-dihydroxyphenyl)-2-oxoacetate; L-glutamate

Pathways:
Monobactam biosynthesis (map00261)
Biosynthesis of vancomycin group antibiotics (map01055)
Metabolic pathways (map01100)
Biosynthesis of secondary metabolites (map01110)

Comment:
A pyridoxal-5'-phosphate protein. The enzyme from the bacterium Amycolatopsis orientalis catalyses the reaction in the reverse direction as part of the biosynthesis of the (S)-3,5-dihydroxyphenylglycine constituent of the glycopeptide antibiotic chloroeremomycin.

Orthologs:
(S)-3,5-dihydroxyphenylglycine transaminase (hpgT, nocG, K16423)

History:
EC 2.6.1.103 created 2013

References:
Sandercock AM et al. Biosynthesis of the di-meta-hydroxyphenylglycine constituent of the vancomycin-group antibiotic chloroeremomycin. Chem Comm 1252-1253 (2001)
